BesE catalyzed Beta-hydroxylation of Gamma-l-glutamyl-l-propargylglycine (Gamma-l-Glu-l-Pra, 1) to form Gamma-l-glutamyl-l-Beta-ethynylserine (Gamma-l-Glu-lBes, 2) in the context of the Beta-ethynylserine biosynthetic pathway
CURE-ating the Substrate Scope and Functional Residues of Nonheme Iron(II) α-Ketoglutarate-Dependent Hydroxylase BesE. Austin R. Hopiavuori, et al. J Nat Prod. 2026 Jan 23;89(1). PMC13207679, F1

(A) BesE catalyzed β-hydroxylation of γ-l-glutamyl-l-propargylglycine (γ-l-Glu-l-Pra, 1) to form γ-l-glutamyl-l-β-ethynylserine (γ-l-Glu-l-βes, 2) in the context of the β-ethynylserine biosynthetic pathway. The structure of l-threonine is shown for comparison to the related antimetabolite β-ethynylserine. (B) General project overview for our Course-based Undergraduate Research Experience to interrogate an improved chemical, biochemical, and analytical understanding of BesE catalysis
